ER stress signaling pathway was regulated by vancomycin in HK-2 cells
A SILAC-Based Approach Elicits the Proteomic Responses to Vancomycin-Associated Nephrotoxicity in Human Proximal Tubule Epithelial HK-2 Cells. Zhi-Ling Li, et al. Molecules. 2016 Feb;21(2):148. PMC6273696, Figure 36

ER stress signaling pathway was regulated by vancomycin in HK-2 cells. HK-2 cells were treated with 50 μg/mL vancomycin for 24 h and the protein samples were subject to quantitative proteomic analysis. Green indicates a down-regulation. The intensity of green color indicates the degree of down-regulation. Solid arrow indicates direct interaction.

Automatic matches of the figure's words to Homo sapiens gene names (unchecked): CASP7, CASP12, CASP9, TRAF2, XBP1, ATF6, ATF4, CALR
